Possible Homo sapiens genes, matched automatically to the figure's text: CDK5, BDNF, ARC

Caption: Diagram of signalling pathways indicating the possible mechanism by which sildenafil reverses the memory deficits in aged transgenic Tg2576 mice. Sildenafil increases cGMP formation by inhibiting PDE5, which can activate the pCREB pathway and its downstream gene target BDNF, which consequently mediates Arc induction. The activation of the pAkt pathway by sildenafil, and the inactivation of p25/CDK5 could have contributed to the overall effects in the memory reinstatement by decreasing phosphorylated tau in the Tg2576 mice hippocampus.
Paper: Sildenafil restores cognitive function without affecting β-amyloid burden in a mouse model of Alzheimer's disease. M Cuadrado-Tejedor, et al. Br J Pharmacol. 2011 Dec;164(8):2029-2041. PMC3246665, F6
Pathway figure: Diagram of signalling pathways indicating the possible mechanism by which sildenafil reverses the memory deficits in aged transgenic Tg2576 mice
